Pathway figure: Signaling pathways associated with cold acclimation of two carp species activated in the FoxO signaling pathway
Paper: Transcriptomic profiling revealed key signaling pathways for cold tolerance and acclimation of two carp species. Guodong Ge, et al. BMC Genomics. 2020;21:539. PMC7430846, F6
Automatic matches of the figure's words to Homo sapiens gene names (unchecked): CCNG2, SIRT1, IGF1, IGF1R, PTEN, BNIP3, INSR, PDK1, PDK2, INS, USP7, EGFR, GRB2, HMGCR, ADIPOQ, CD36

Caption: Signaling pathways associated with cold acclimation of two carp species activated in the FoxO signaling pathway. The differentially expressed genes activated in different groups were showed in colors. The –p and + p indicate dephosphorylation and phosphorylation, respectively
